13C‐Labelled Glucose Reveals Shifts in Fermentation Pathway During Cathodic Electro‐Fermentation with Mixed Microbial Culture
13C‐Labelled Glucose Reveals Shifts in Fermentation Pathway During Cathodic Electro‐Fermentation with Mixed Microbial Culture. Gaia Salvatori, et al. ChemSusChem. 2024 Nov 11;18(2). PMC11739826, F1

Time course of labelled [U‐13C6] glucose (A), 13 C labelled lactate (B), 13 C labelled succinate (C), 13 C labelled ethanol (D), 13 C labelled acetate (E), 13 C labelled propionate (F), and 13 C labelled butyrate (G) in the CEF and OCP tests; and the metabolic pathways of labelled glucose 13C fermentation during the operative days (H): metabolic pathway day 0 and 1 (1‐H); metabolic pathway day 2 (2‐H); metabolic pathway day 4 (3‐H); metabolic pathway day 7 (4‐H); metabolic pathway day 9 and 16 (5‐H); metabolic pathway day 11 until 14 (6‐H). (Numbers 1, 2, and 3 represent the formate dehydrogenase, acetaldehyde dehydrogenase, and ethanol dehydrogenase; respectively). The concentration of labelled compounds refers to the sum of all isotopomers which have been detected. For each isotopomer the red and white circles refer to the labelled (13C) and non‐labelled (12C) carbon, respectively
